5 reactions in ModelSEED biochemistry, ordered through shared intermediates.

1. rxn02710 | (S)-Reticuline:oxygen oxidoreductase (methylene-bridge-forming) | O2 + (+)-Reticuline => H2O2 + H+ + (S)-Scoulerine | EC 1.21.3.3
2. rxn02713 | S-Adenosyl-L-methionine:(S)-scoclaurine 9-O-methyltransferase | S-Adenosyl-L-methionine + (S)-Scoulerine <=> S-Adenosyl-homocysteine + H+ + Isocorypalmine | EC 2.1.1.117
3. rxn03051 | (S)-tetrahydrocolumbamine, NADPH:oxygen oxidoreductase (methylenedioxy-bridge-forming) | NADPH + O2 + H+ + Isocorypalmine => 2 H2O + NADP + (S)-Canadine | EC 1.14.21.5
4. rxn02067 | (S)-Tetrahydroberberine:oxigen oxidoreductase | 2 O2 + H+ + (S)-Canadine => 2 H2O2 + Berberine | EC 1.3.3.8
5. rxn41547 | unnamed reaction | O2 + Isocorypalmine + Reduced flavin <=> 2 H2O + H+ + (S)-Canadine + Flavin | EC 1.14.19.68

These steps belong to the MetaCyc pathway berberine biosynthesis.
Classes: Isoquinoline and Benzylisoquinoline Alkaloid Biosynthesis; Alkaloid Biosynthesis; Nitrogen-Containing Secondary Compound Biosynthesis; Secondary Metabolite Biosynthesis